PCDHB16 (Homo sapiens): relations recorded in Comparative Toxicogenomics Database
Pathway Commons computed the links between genes from records about chemicals. Many just mean that two genes share a chemical or a treatment in the cited papers.

PCDHB16 has its expression controlled by NOG [PMID 27188386].
PCDHB16 is affected by CGP 52608 [PMID 28238834]; Licochalcone B [PMID 33647349]; N(alpha)-methyl-L-tryptophan [PMID 31054353]; S-(1,2-dichlorovinyl)-L-cysteine [PMID 35811015]; acrylamide [PMID 32763439]; aflatoxin B1 [PMID 27153756]; arsenite(3-) [PMID 23974009]; benzo[a]pyrene [PMID 27901495]; bisphenol A [PMID 31601247]; cyclosporin A [PMID 20106945]; dorsomorphin [PMID 27188386]; doxorubicin [PMID 29803840]; lipopolysaccharide [PMID 35811015]; perfluorohexanesulfonic acid [PMID 25812627, 37315490]; perfluorooctanoic acid [PMID 25812627]; propanal [PMID 26079696]; sunitinib [PMID 31533062]; trichostatin A [PMID 24935251, 26272509, 27188386]; valproic acid [PMID 23179753, 27188386]; vorinostat [PMID 27188386].
PCDHB16 is in a complex with RORA.